L-tryptophan kynurenine pathway and the bacterial 2-nitrobenzoic acid (2-NBA) biodegradation pathway converge at the aromatic metabolite 3-hydroxyanthranilic acid (3-HAA)
Observing 3-hydroxyanthranilate-3,4-dioxygenase in action through a crystalline lens. Yifan Wang, et al. Proc Natl Acad Sci U S A. 2020 Aug 18;117(33):19720-19730. PMC7443976, Scheme 1

The l-tryptophan kynurenine pathway and the bacterial 2-nitrobenzoic acid (2-NBA) biodegradation pathway converge at the aromatic metabolite 3-hydroxyanthranilic acid (3-HAA). The nonheme iron-dependent enzyme, 3-hydroxyanthranilic acid 3,4-dioxygenase (HAO), sits at the critical junction that directs most of the metabolic flux to the enzyme-controlled ketogenic pathway, which branches off for de novo biosynthesis of NAD+ via quinolinic acid (QUIN). The precise conformation of the ring-cleaved product of the HAO reaction, 2-amino-3-carboxymuconic semialdehyde (ACMS), is critical for determining the partitioning of the metabolite flux at the pathway junction for enzymatic and nonenzymatic routes.
